A compound

[Properties]
- Formula: C6H12O5
- Exact mass: 164.0685
- Mol weight: 164.16

[Reactions]
- L-Fucose <=> this compound (R03163, EC 5.3.1.25, 5.3.1.3)
- ATP + this compound <=> ADP + L-Fuculose 1-phosphate (R03241, EC 2.7.1.51)

[Pathways]
- Fructose and mannose metabolism (map00051)
- Metabolic pathways (map01100)
- Microbial metabolism in diverse environments (map01120)

The compound described above: L-Fuculose
KEGG compound C01721
Also called: 6-Deoxy-L-tagatose

[Cross-references]
- PubChem: 4858
- ChEBI: 17617
- KNApSAcK: C00019650
- PDB-CCD: CVU[PDBj]
- NIKKAJI: J37.412A
